MNXR177470: RXN-9388.c

Reaction: (1R,5S)-carveol = (1R,2S,4R)-neodihydrocarveol
Not balanced or not checked.

The same reaction in each source database:
- ModelSEED rxn25535 (RXN-9388.c): 2 H+ + (+)-trans-Carveol = (1R,2S,4R)-Neo-dihydrocarveol
